epoxiconazole (part 1 of 2)
Mus musculus, Comparative Toxicogenomics Database, MeSH C109476

Epoxiconazole results in decreased expression of mRNA:
- Aacs, Aadacl2fm3, Aak1, Aamp, Aar2, Aars2, Abcb10, Abcb1a, Abcb1b, Abcb6, Abcb7, Abcb8, Abcc1, Abcc3, Abcc6, Abcd1, Abcd2, Abcd3, Abcf2, Abcg5, Abcg8, Abhd14b, Abhd15, Abhd4, Abi3bp, Ablim1, Acaa1a, Acaa1b, Acaca, Acad8, Acadvl, Acat3, Acer2, Acly, Aco2, Acot11, Acox2, Acp2, Acsf2, Acsl4, Acsl6, Acsm3, Acsm5, Acss2, Actn1, Actn4, Acvr1b, Acy1, Acy3, Acyp1, Adam23, Adam9, Adamts9, Adap2, Adarb1, Adck5, Adcy4, Adcy9, Adgrd1, Adgrl2, Adra1a, Afg1l, Afg3l2, Afmid, Agap3, Agfg2, Agmat, Agpat2, Agpat3, Ahr, Ahsa1, Aifm2, Aim2, Ak2, Akap12, Akr1b7, Akr1e1, Akt2, Alas1, Aldh1b1, Aldh2, Aldh3a2, Aldh7a1, Aldh8a1, Aldoa, Alg12, Alg3, Alg6, Alkbh3, Alkbh6, Alpl, Amacr, Ambra1, Anapc1, Angel2, Angptl2, Angptl4, Ank3, Ankmy2, Ankrd27, Ankrd44, Ankrd53, Anks1, Ankzf1, Anp32a, Antxr1, Anxa11, Ap1g2, Ap1s1, Ap2s1, Ap3d1, Ap4m1, Apbb2, Apeh, Apex2, Aplp2, Apoa5, Apol6, Apol7a, Apol7e, Apol9a, Apol9b, Aqp8, Arel1, Arfgap3, Arfip2, Por, Arhgap1, Arhgap17, Arhgap21, Arhgap23, Arhgap30, Arhgef1, Arhgef26, Arhgef5, Arhgef6, Arid5b, Ark2c, Arl4d, Arl6ip1, Armcx3, Arnt, Arpc1b, Arpin, Arrdc2, Arsg, Asb7, Asl, Aspa, Aspn, Aspscr1 (PMID 35436446)
- Asrgl1, Atad3a, Atg16l1, Atg2a, Atg4d, Atg7, Atg9a, Atn1, Atp13a1, Atp1a1, Atp23, Atp2c1, Atp6ap1, Atp6ap2, Atp6v0a2, Atp6v0c, Atp6v1a, Atp6v1d, Atp7b, Atp8b1, Avl9, Axl, AY358078, Azin1, B3gnt3, B4galnt1, B4galt1, B4galt5, Babam2, Bace2, Bach1, Bach2, Bag3, Bag6, Baiap2, Banp, Bax, Baz1b, Baz2b, Bccip, Bcl3, Bcl7a, Bcs1l, Bdh1, Bdkrb1, Becn1, Bet1l, Bhlhe40, Bhlhe41, Bicra, Birc3, Blcap, Bloc1s5, Bltp2, Bltp3a, Blvra, Blvrb, Bmp7, Bnip3, Bora, Borcs8, Brdt, Brf1, Bscl2, Bst2, Btaf1, Btbd7, Bysl, C1rl, C2, C2cd2l, C87436, C8b, Cacna1g, Calcoco1, Cald1, Calhm4, Camk2b, Cap2, Capn1, Capn10, Capn15, Capn5, Capzb, Ca1, Ca5a, Card6, Carm1, Carmil1, Casp6, Casp8, Catsper2, Cav2, Ccdc112, Ccdc117, Ccdc159, Ccdc28a, Ccdc40, Ccdc74a, Ccdc85b, Ccdc9, Ccdc91, Ccl9, Ccn6, Ccne1, Ccnj, Ccnt1, Ccnyl1, Cct2, Cd14, Cd2bp2, Cd82, Cd99, Cdc25c, Cdc37, Cdc40, Cdc42ep4, Cdcp1, Cdh1, Cdh20, Cdh22, Cdh23, Cdh24, Cdhr4, Cdhr5, Cdip1, Cdk18, Cdk6, Cdkn1b, Cebpd, Cemip2, Cenpc1, Cep120, Cep192, Cep41, Cep63, Cep76, Cers2, Cers6, Ces1e, Ces2a, Ces4a, Cfap107, Cfap36, Cfap54, Cfap97, Cflar, Cgnl1, Chaf1b, Chchd5 (PMID 35436446)
- Chd7, Chd8, Chd9, Chdh, Chkb, Chmp4c, Chmp6, Chn2, Chp1, Chrna2, Chrna4, Chrna7, Chrnb1, Chst15, Ciao1, Cic, Cideb, Cimap1d, Cimip4, Cirbp, Cish, Ckap2l, Cklf, Clasp1, Clcn4, Cldn12, Cldn2, Cldn34b3, Cldn34b4, Clec10a, Clec2j, Clec9a, Clint1, Clmn, Cln3, Cln8, Cluh, Cmtm8, Cmtr1, Cnn3, Cnnm4, Cnot8, Cntln, Coasy, Cog2, Cog4, Col6a5, Commd4, Commd9, Copa, Copg2, Cops7a, Coq5, Coq8a, Coq8b, Corin, Coro7, Cox15, Cpap, Cpd, Homer2, Cpeb1, Cped1, Cpn1, Cpox, Cpped1, Cpsf4, Cpt1a, Cptp, Cramp1, Crcp, Creb3, Creb3l3, Creld2, Crim1, Crybg3, Cryz, Cryzl1, Cs, Csad, Csf1, Csnk1g3, Csprs, Csrnp1, Cstdc2, Ctbs, Ctla4, Ctnnbl1, Ctns, Ctsa, Ctsf, Cuedc2, Cul7, Cxcl1, Cxcl12, Cxcl14, Cxcl16, Cxcr4, Cxcr6, Cxxc1, Cyb561d2, Cyb5b, Cyb5r3, Cyc1, Cyfip2, Cygb, Cyld, Cyp21a1, Cyp26a1, Cyp2b10, Cyp2b9, Cyp2c70, Cyp2d22, Cyp2d37-ps, Cyp2f2, Cyp2j9, Cyp4a12a, Cyp4a12b, Cyp4f13, Cyp4f14, Cyp7a1, Cyp8b1, Cyth1, D1Pas1, D2hgdh, D5Ertd579e, Dab2ip, Dag1, Daglb, Dalrd3, Dand5, Dars2, Dbp, Dbr1, Dcaf8, Dclk3, Dclre1a, Dctn2, Dctn6, Ddo, Ddt, Ddx24, Deaf1, Decr2, Def8, Defa22, Defa34, Dennd1a, Deptor, Det1, Dgat2 (PMID 35436446)
- Dgka, Dgkd, Dgkq, Dglucy, Dhcr7, Dhdds, Dhodh, Dhrs4, Dhrs7, Dhtkd1, Diaph3, Dio1, Dip2c, Dis3, Dis3l, Dkc1, Dlg5, Dlk2, Dll4, Dmac2, Dnah12, Dnajb9, Dnajc11, Dnajc22, Dnase2b, Dnpep, Dnph1, Dock5, Dock6, Dock9, Dop1b, Dpagt1, Dpf2, Dph5, Dpp3, Dpp7, Dpp9, Dpy19l2, Dsg1a, Dsg1b, Dsg3, Dst, Dtx2, Duoxa1, Dusp1, Dusp10, Dync2h1, Dynll2, Dzip3, E4f1, Ebp, Ece1, Echdc2, Eda2r, Eef2, Eefsec, Eeig1, Efcab11, Egfr, Egln2, Egln3, Ehd1, Ehd3, Ehmt2, Eif1a, Eif1ad13, Eif1ad8, Eif2ak2, Eif2b1, Eif2b2, Eif2d, Eif3i, Eif4a1, Eif4b, Eif4ebp1, Eif4g1, Eif4h, Eif6, Elf2, Ell, Elmo1, Elmo3, Elovl6, Emc1, Eml5, Emp3, Eng, Enpep, Entpd5, Eola1, Ep400, Epas1, Epb41l5, Epg5, Epha6, Epha7, Ephb4, Ephx1, Epn1, Eps15l1, Eral1, Erc1, Ercc3, Erdr1x, Erlin1, Ermp1, Ern1, Esco1, Esp23, Esp8, Esr1, Esrp2, Esrrg, Esyt1, Etnk2, Ets2, Etv3, Etv5, Etv6, Exoc1, Exosc4, Exosc9, Extl3, F2r, F7, F9, Faah, Fads2, Fads6, Fam110d, Fam114a1, Fam114a2, Siral2, Fam120b, Fam13a, Fam171a1, Fam171b, Fam180a, Fam20b, Fam222a, Fam234a, Fam3a, Fam3c, Fam47e, Fam50b, Fam53b, Fam72a, Fam98a, Fancc, Fancl (PMID 35436446)
- Fancm, Fasn, Fastkd1, Fat1, Fat4, Fbh1, Fbln5, Fbxl15, Fbxo43, Fbxo44, Fbxw10, Fbxw16, Fbxw5, Fbxw9, Fcgr2b, Fcgr3, Fcgrt, Fdps, Fem1a, Fgf21, Fgfrl1, Fggy, Fgl1, Fis1, Fitm2, Fkbp4, Fkbp7, Fkbp8, Fktn, Flii, Flna, Flrt1, Flywch1, Fmo3, Fmo4, Fmo5, Fn3krp, Fnip2, Foxa1, Foxa2, Foxg1, Foxk1, Foxo1, Foxo3, Foxp2, Foxq1, Foxred1, Frmd4b, Frmpd3, Ftcd, Fto, Ftsj3, Fzd4, Fzd8, Fzr1, G6pc1, G6pc3, Gaa, Gab1, Gabbr2, Gadd45g, Galm, Galns, Galnt11, Galnt4, Galnt9, Gamt, Ganab, Drc4, Gbp7, Gbp9, Gck, Gcnt2, Gde1, Gdf15, Gdnf, Gemin5, Gfpt2, Gfra1, Ggcx, Gigyf2, Gimd1, Gins1, Git1, Glb1l, Gli3, Glmp, Glrx, Glrx5, Gltpd2, Glyctk, Gmeb1, Gmppa, Gna12, Gnal, Gnas, Gnaz, Gnl3l, Golga3, Gon4l, Gorasp1, Got1, Gpaa1, Gpam, Gpatch11, Gpcpd1, Gpd1, Gpi1, Gpn1, Gpnmb, Gpr108, Gpr137b, Gpr155, Gpr171, Gpr19, Gpr55, Gprc5c, Gpt2, Grem2, Grhpr, Gria3, Gripap1, Grm2, Gsdmc3, Gsdmcl2, Gstm3, Gstp1, Gstp3, Gstp-ps, Gstt1, Gstt2, Gstt3, Gtf2h3, Gtf2h4, Gtpbp1, Gtpbp4, Gtpbp8, Gtse1, Gucd1, Gulo, Gvin1, Gzma, H13, H1f7, H2-DMa, H2-M3, H2-Q1, H6pd, Haghl, Hao2 (PMID 35436446)
- Has1, Hc, Hcfc1, Hcfc1r1, Hdac11, Hdac8, Heatr5b, Hectd3, Hecw2, Helq, Herc2, Herpud1, Hes6, Hgs, Hhex, Hhip, Hmgb2, Hmgcr, Hmgcs1, Hmox1, Hnf1a, Hnf4a, Hnf4aos, Hook2, Hoxa13, Hpcal1, Hps5, Hras, Hs3st3b1, Hs6st1, Hsbp1l1, Hsd3b2, Hsf1, Hsp90aa1, Hspa4l, Hspa5, Hspb6, Hyal2, Hykk, Hyou1, Iars1, Iba57, Ica1, Ice2, Id1, Idh3b, Idi1, Ifi30, Ifi44, Ifit1bl1, Ifng, Ifrd1, Ift122, Ift172, Ift74, Igf2bp2, Ikbkg, Il15, Il17rb, Il17rc, Il1rn, Il33, Hacl2, Inf2, Inhba, Inhbc, Inpp5k, Insc, Insig1, Ints15, Ints3, Ints7, Ints9, Ipp, Iqcf6, Irag2, Irf7, Isoc2b, Isyna1, Itga9, Itgb2, Itih5, Itpr1, Itpr2, Itpripl1, Itpripl2, Ivd, Ivns1abp, Jade1, Jagn1, Jam3, Jcad, Jup, Kansl1, Kansl3, Kash5, Kbtbd8, Kcmf1, Kcnh8, Kcnj5, Kcnk5, Kcnt2, Kcnv2, Kctd17, Kctd20, Kdm6b, Keg1, Kics2, Kifbp, Kitl, Klf10, Klf13, Klf15, Klf3, Klhdc3, Klhl2, Klhl21, Klk1, Klrb1f, Kmt2b, Kpna2, Krt23, Krt80, Krtap16-3, Kyat1, Kynu, Lacc1, Lactb2, Lama3, Lamb3, Lamc1, Lancl1, Las1l, Lats2, Lbp, Lcor, Ldhd, Ldlr, Ldlrap1, Leng8, Lepr, Letmd1, Lgals3bp, Lhpp, Lima1, Lims2, Lipg, Lipt2, Llgl2, Lman2 (PMID 35436446)
- Lmf1, Lmo7, Lncpint, Lnx1, Loxl3, Lpin1, Lpin2, Lpp, Lrit2, Lrp1, Lrp3, Lrpprc, Lrrc28, Lrrc39, Lrrc59, Lrrc66, Lrrc8c, Lrrc8d, Lss, Ltbp4, Lum, Ly6g5c, Lypd1, Lyrm4, Lysmd1, Lyve1, Maco1, Mad2l1bp, Mafb, Mal2, Maml3, Man2b1, Manba, Map2k2, Map2k6, Map2k7, Map3k10, Map4k1, Map7, Mapk1ip1l, Mapk6, Mapk8, Mapre2, Marchf8, Mars2, Mat2a, Mau2, Mavs, Mbd1, Mbd3, Mbnl2, Mbnl3, Mchr1, Mcm10, Mcoln1, Mea1, Mecp2, Med15, Med16, Med19, Med25, Med27, Med31, Med4, Men1, Mertk, Mettl1, Mettl2, Mettl27, Mettl8, Mfap1b, Mfge8, Mfn2, Mfsd2a, Slc33a2, Mfsd6, Mgat2, Mgl2, Mgll, Mgrn1, Mia2, Mid1ip1, Mideas, Midn, Mief1, Miga2, Mindy3, Mindy4, Minpp1, Mis12, Mknk1, Mknk2, Mkrn2os, Mllt3, Mmachc, Mmd2, Mmp15, Mmp3, Mnt, Mocs1, Mogat1, Morn3, Mov10, Mpeg1, Mpp4, Mppe1, Mprip, Mpv17l, Mpzl2, Mr1, Mre11a, Mrgbp, Mri1, Mrpl19, Mrpl23, Mrpl27, Mrpl34, Mrpl38, Mrps18c, Mrps25, Mrps27, Mrtfb, Msmo1, Mt1, Mtap, Mtf2, Mtfr1, Mtfr2, Mthfd1l, Mtmr4, Mtor, Mtss1, Muc5b, Mvp, Myc, Myd88, Myh8, Myl2, Myo10, Myo1c, Myo9a, Naa25, Naa38, Naa60, Naaa, Nabp1, Nacc2, Nadk, Naglu, Nagpa (PMID 35436446)
- Naip5, Nap1l4, Narf, Nat8f2, Nat8f5, Nat8f7, Ncbp2, Ncstn, Ndufaf3, Ndufaf4, Ndufs7, Nectin2, Nek9, Nfasc, Nfia, Nfix, Nfkbia, Nfs1, Nfyc, Ngef, Ngp, Nherf1, Nid1, Nipsnap1, Nipsnap3a, Nktr, Nkx6-3, Nlrp6, Nmrk1, Noc3l, Noc4l, Noct, Nol6, Nolc1, Nop2, Nos1ap, Noxred1, Npc1, Npr2, Nr1h3, Nr1h4, Nr1h5, Nr1i2, Nr2f1, Nr2f2, Nrbp2, Nrep, Nrg4, Nrxn3, Nsf, Nsun4, Nt5c2, Nt5c3, Nt5c3b, Nt5dc3, Nt5m, Nub1, Nudcd3, Nudt1, Nudt12, Nudt14, Nudt22, Nup133, Nup205, Ociad2, Odad4, Odf4, Oga, Ogdh, Ogfod1, Ogfod3, Ogn, Oit3, Olfml3, Oma1, Onecut1, Oplah, Or10ak7, Or12d12, Or14a257, Or14j4, Or1e17, Or1e36-ps1, Or2ag13, Or2aj4, Or4l15, Or4p23, Or51b17, Or51v14, Or56b1, Or5ak25, Or5b119, Or5b98, Or5g25, Or5m10, Or5p60, Or5t7, Or6b1, Or6z6, Or7a37, Or7g27, Or8b12c, Or8b41, Or8c9, Or8k3, Orm2, Osbpl2, Osbpl8, Otub1, Oxa1l, Oxnad1, Oxsr1, P2rx4, P2ry2, P2ry4, P4ha1, Pacs1, Pafah2, Paox, Papss2, Paqr7, Parp16, Parp9, Pbld1, Pccb, Pcgf5, Pcif1, Pcsk9, Pcyox1, Pcyt1a, Pdcd11, Pdcd2, Pdcd6, Pdcl2, Pde7b, Pdgfa, Pdha1, Pdk3, Pdlim3, Pdxk, Pdzk1ip1, Pear1, Peds1, Peli1, Pepd, Pex11a, Pex12, Pex26, Pfdn6, Pfkfb1 (PMID 35436446)
- Pfn1, Pgam1, Pgap3, Pgghg, Pgm3, Phf23, Phyhd1, Phykpl, Pias4, Pigb, Pigc, Pigl, Pigm, Pign, Pigq, Pigw, Pigx, Pih1d1, Pik3r4, Pin1, Pip4k2b, Pisd, Pitpnc1, Pitpnm2, Pkig, Pklr, Pkn3, Pla2g4c, Plbd2, Plcb1, Pld1, Plec, Plekha3, Plekha6, Plekha8, Plekhb2, Plekhf1, Plekhg3, Plekhm2, Plekho1, Plgrkt, Plin3, Plod1, Plpp2, Plpp3, Plpp7, Plppr2, Plvap, Pm20d1, Pml, Pmm2, Pmp22, Pxmp2, Pmvk, Pnpla2, Pnpt1, Poc5, Podn, Pofut4, Pogz, Pold1, Poli, Polr1e, Polr2b, Polr2c, Polr2e, Polr2h, Polr3a, Polr3b, Polr3g, Pomgnt1, Pomk, Pomt1, Pomt2, Pop5, Ankrd69, Pou2af1, Pou5f2, Ppat, Ppfia1, Ppfibp1, Ppfibp2, Ppif, Ppm1d, Ppm1l, Ppox, Ppp1r15b, Ppp1r16a, Ppp1r1c, Ppp1r3a, Ppp2r1a, Ppp2r3c, Ppp2r5d, Ppp3ca, Ppp5c, Pptc7, Pradc1, Pramel12, Pramel6, Preb, Prelid2, Prepl, Prkaa2, Prkaca, Prkch, Prkcz, Prmt5, Prob1, Proc, Prodh2, Proz, Prpf4, Prpsap1, Prr14, Prr14l, Prrc2b, Prrx1, Prss8, Prtn3, Prxl2a, Psap, Psmb10, Psme2, Psmf1, Psmg4, Ptbp1, Ptdss2, Ptgr3, Ptk2b, Ptprf, Pttg1ip, Purb, Pus10, Pus7, Pyroxd2, Qsox1, Qsox2, Rab11b, Rab24, Rab35, Rab43, Rab4a, Rab5c, Rab8a, Rad54l2, Rad9b, Ralgapa1, Ralgapa2, Ranbp2, Rapgef4, Rasal2 (PMID 35436446)
- Rasef, Rasgef1b, Rbbp8, Rbbp9, Rbck1, Rbm25, Rbm3, Rbm4, Rbm47, Rbp1, Rc3h1, Rcan1, Rdh11, Reln, Resf1, Retreg3, Rex2, Rfx3, Rgma, Rgp1, Rgs1, Rgs3, Rhot2, Rhou, Rhox2a, Rilp, Riok2, Rmdn3, Rnase2b, Rnd3, Rnf10, Rnf123, Rnf144b, Rnf145, Rnf167, Rnf169, Rnf19b, Rnf212, Rnf24, Rnf26, Rnf34, Rnf39, Rnf4, Rnf40, Rnf41, Rnpepl1, Rock2, Ror1, Rpl18, Rpl36, Rplp0, Rpp14, Rps6ka1, Rptor, Rras, Rreb1, Rrm1, Rrm2, Rrn3, Rrp1, Rrp12, Rs1, Rsrp1, Ruvbl1, Ruvbl2, Rwdd2a, Rwdd4a, Rxrb, Rxrg, Saa1, Samm50, Sardh, Scand1, Scaper, Scarb1, Scfd2, Scgb1b12, Scgb2b17, Scnn1a, Scp2, Sdc4, Sdf2l1, Sdha, Sds, Sec14l4, Sec16b, Sec24a, Sec24b, Secisbp2, Selenbp1, Selenbp2, Sema3e, Sema3f, Sema6d, Sephs1, Septin2, Serinc5, Serpina6, Serpinb3a, Serpinb8, Serpinb9c, Serpinb9h, Setx, Sf3a1, Sf3a3, Sft2d2, Sfxn2, Sh2d3c, Sh3bp2, Sh3bp5, Shisa5, Shkbp1, Shmt1, Shmt2, Shroom3, Siae, Sidt2, Sil1, Sin3a, Sinhcaf, Sipa1l2, Sirt4, Ska1, Ska2, Skic3, Slain1, Slc12a4, Slc12a7, Slc13a5, Slc15a4, Slc15a5, Slc17a5, Slc17a8, Slc22a19, Slc22a4, Slc22a7, Slc23a1, Slc25a10, Slc25a11, Slc25a12, Slc25a13, Slc25a16, Slc25a20, Slc25a25, Slc25a35, Slc25a39, Slc25a44, Slc25a45, Slc25a47, Slc26a1 (PMID 35436446)
- Slc26a11, Slc27a1, Slc27a4, Slc2a1, Slc2a5, Slc2a9, Slc30a1, Slc30a8, Slc35a3, Slc35a4, Slc35a5, Slc35b2, Slc35b4, Slc35h1, Slc36a1, Slc37a4, Slc38a2, Slc38a7, Slc39a1, Slc39a11, Slc39a14, Slc39a4, Slc39a9, Slc3a2, Slc40a1, Slc43a1, Slc43a2, Slc44a3, Slc45a3, Slc48a1, Slc51b, Slc52a2, Slc66a2, Slc6a13, Slc6a14, Slc6a20a, Slc6a3, Slc6a8, Slc7a2, Slc7a7, Slc8b1, Slc9a6, Slc9a8, Slco2b1, Slx1b, Slx4ip, Smad6, Smad7, Smarcb1, Smarcc1, Smg6, Smim41, Smpd2, Smpd4, Smurf1, Snap47, Sntb1, Snupn, Snx1, Snx25, Snx29, Snx32, Snx4, Soat1, Socs6, Sod3, Sord, Xdh, Sox10, Spaca4, Spag6l, Sparcl1, Spart, Spata1, Spata2l, Spata6, Spc25, Speer4d, Spen, Spg7, Spic, Spink5, Spns2, Sqle, Sqor, Srd5a1, Srd5a2, Srebf2, Srfbp1, Srm, Srms, Srprb, Ssbp2, Ssbp3, St3gal5, St6gal1, Stab1, Stab2, Stap2, Stard5, Stard8, Stat2, Stat3, Stat5a, Stbd1, Stim1, Stip1, Stk16, Stk38l, Stpg2, Strap, Strip1, Suco, Sulf1, Sult5a1, Sumf1, Supt16, Supt3, Supt6, Susd4, Suv39h1, Suv39h2, Swsap1, Syn3, Syngr2, Tacr3, Taf1a, Taf4b, Taf5l, Tafazzin, Tango2, Taok2, Tapbp, Tars3, Tas2r114, Tas2r118, Tas2r123, Tat, Tatdn2, Tbc1d10b, Tbc1d15, Tbc1d17, Tbc1d2b, Tbc1d32, Tbc1d9b, Tbrg1, Tbx19, Tceanc, Tcim, Tcirg1, Tcp1 (PMID 35436446)
- Tcp11l1, Tcp11x2, Tdp2, Tdrd5, Tedc2, Tef, Tefm, Tent5a, Terf2, Tfdp1, Tfip11, Tfr2, Tfrc, Tgfbi, Tgfbr2, Tgfbr3, Tgfbrap1, Tgs1, Them4, Them7, Themis, Thrsp, Tia1, Timeless, Timm10, Timm29, Timm44, Timm50, Timm8a1, Timp3, Tjp3, Tkfc, Tlr8, Tm4sf1, Tm6sf2, Tmc7, Tmco4, Tmed3, Tmed8, Slc38a12, Tmem129, Tmem131, Tmem131l, Tmem134, Tmem138, Tmem150a, Tmem181a, Tmem185a, Tmem201, Tmem214, Tmem219, Tmem233, Tmem242, Tmem26, Tmem39a, Tmem41a, Tmem41b, Tmem50a, Tmem63a, Tmem63b, Tmem68, Tmem80, Tmem86a, Tmem94, Tmem97, Tmod4, Tmsb10, Tmtc2, Tnfrsf1a, Tnfrsf4, Tnfsf10, Tnfsf18, Tnpo3, Tns3, Tob2, Tollip, Tom1l2, Tomm40, Top3b, Topbp1, Tor1a, Tor1b, Tox, Tox4, Tpcn1, Tpd52l1, Tpm3, Tpp1, Tpr, Traf2, Traf4, Trap1, Trib1, Trim12a, Trim26, Trim5, Triobp, Trmt1, Trmt112, Trmt2b, Trp53, Trp53i11, Trpc4ap, Tsc2, Tsc22d3, Tsen15, Tsn, Tspan14, Tspan15, Tspan4, Tspan8, Tspan9, Tstd1, Ttc13, Ttc21b, Ttc23, Ttc3, Ttc38, Ttc7, Tti1, Ttl, Ttyh2, Tuba1a, Tubb4a, Tubb5, Tubg1, Tug1, Tulp4, Twnk, Txn2, Txndc11, Txnip, Txnl4a, U2af2, Uba1, Ubap2, Ubash3b, Ube2d2b, Ube2u, Ube3b, Ube4a, Ube4b, Ubl7, Ubr2, Ubxn6, Ubxn8, Uck1, Ucp2, Ugdh, Uggt2 (PMID 35436446)
- Ugt2b34, Ulk1, Unc119b, Upp2, Uqcrc1, Urad, Urb1, Uroc1, Usb1, Use1, Usp11, Usp19, Usp21, Usp22, Usp36, Usp5, Utp14a, Utp20, Utp6, Uvrag, Vac14, Vcam1, Vcf1, Vcp, Vipas39, Vldlr, Vmn1r116, Vmn1r143, Vmn1r155, Vmn1r16, Vmn1r189, Vmn1r191, Vmn1r203, Vmn1r213, Vmn1r232, Vmn1r235, Vmn1r52, Vmn1r88, Vmn2r108, Vmn2r12, Vmn2r33, Vmn2r47, Vmn2r70, Vnn1, Vps11, Vps13a, Vps13d, Vps16, Vps33b, Vps39, Vsig2, Vsig8, Vti1a, Vwa5b1, Vwce, Wbp1, Wbp2, Wdr13, Wdr18, Wdr19, Wdr41, Wdr45, Wdr46, Wdr54, Wdr55, Wdr73, Wdr74, Wdr83os, Wdr93, Wnt9b, Wsb1, Wwc1, Xkr9, Xpnpep3, Xpo5, Xpo6, Xrcc6, Xylb, Yars1, Yipf2, Yju2b, Yod1, Ythdf1, Ywhag, Zbed4, Zbtb16, Zbtb32, Zbtb40, Zbtb7a, Zc3h13, Zc3h7a, Zcchc14, Zcchc24, Zcrb1, Zdhhc11, Zdhhc7, Zfand2a, Zfhx4, Zfp108, Zfp111, Zfp157, Zfp217, Zfp235, Zfp263, Zfp276, Zfp280d, Zfp35, Zfp36l2, Zfp383, Zfp407, Zfp414, Zfp445, Zfp458, Zfp46, Zfp467, Zfp560, Zfp607b, Zfp609, Zfp612, Zfp626, Zfp638, Zfp655, Zfp661, Zfp664, Zfp689, Zfp704, Zfp710, Zfp738, Zfp768, Zfp809, Zfp810, Zfp84, Zfp867, Zfp93, Zfp931, Zfp932, Zfp933, Zfp945, Zfp947, Zfp952, Zfp953, Zfp959, Zfp961, Zfp97, Zfp970, Zfp971, Zfp973, Zfp974, Zfp978, Zfp979 (PMID 35436446)
- Zfp998, Zftraf1, Zhx2, Zkscan1, Zkscan3, Zkscan5, Zkscan7, Zkscan8, Zmat1, Zmiz1, Zmym1, Zmynd12, Znhit2, Zranb1, Zscan18, Zscan22, Zscan26, Zscan4c, Zswim4, Zwint, Zyg11a, Zzef1 (PMID 35436446)
- Aass, Acaa2, Acat1, Acsl1, Ahctf1, Ahsg, Akap1, Akap13, Akap9, Als2, Aox3, Arl5a, Atf5, Atxn7l3b, Bhmt2, Bid, C2cd2, C4b, Cars1, Cebpz, Cggbp1, Chka, Cmah, Cyp2c68, Dbt, Ddx46, Ddx6, Dexi, Dmgdh, Dnai1, Eif4g2, Enho, Ephx2, Etfa, Etnppl, F5, Fah, Fam168a, Fgf1, Ghr, Gls2, Glud1, Grn, H2bc21, Haao, Hal, Hao1, Hectd1, Hectd2, Igf1, Igfals, Il1rap, Impdh2, Itih1, Itih2, Itih3, Ldha, Lonrf3, Lrat, Lrrc3, Luc7l3, Mug1, Myo1b, Naprt, Nat8, Nat8f1, Nbr1, Ndst1, Nfib, Obp2a, Pcmtd1, Pcx, Pipox, Plin5, Pnpla7, Ppara, Ppm1k, Prlr, Rab3gap1, Rgn, Scap, Serpina9, Sf3b2, Slc25a15, Slc25a22, Smarca4, Snx17, Thoc2, Tnks2, Ttc39c, Ubn1, Vtn, Xiap (PMID 22334560)
